Enzyme: N-carbamoylsarcosine amidase
EC 3.5.1.59
Class: Hydrolases > Acting on carbon-nitrogen bonds, other than peptide bonds > In linear amides
Systematic name: N-carbamoylsarcosine amidohydrolase
Also called: carbamoylsarcosine amidase

Reaction:
  N-carbamoylsarcosine + H2O = sarcosine + CO2 + NH3

Reactions in KEGG:
  N-Carbamoylsarcosine + H2O <=> Sarcosine + CO2 + Ammonia (R01563)

Substrates:
  N-carbamoylsarcosine; H2O

Products:
  sarcosine; CO2; NH3

Pathways:
  Arginine and proline metabolism (map00330)
  Metabolic pathways (map01100)

Orthologs:
  N-carbamoylsarcosine amidase (K08687)

History:
  EC 3.5.1.59 created 1989

References:
  Deeg R et al. Process and reagent for the determination of N-carbamoylsarcosine with the use of a new enzyme. Chem Abstr 101:18751 (1984)
